Target: exportin 1
Class: protein
Family: Nuclear export proteins; RNA-binding proteins (RBPs)
Genes: human XPO1; mouse Xpo1; rat Xpo1

Ligands:
- Approved drug: selinexor (inhibitor, inhibition; pEC50 7.9; human; PMID 39005064)
- eltanexor (inhibitor, inhibition; human; PMID 27211268, 27780859, 27323910)
- leptomycin B (inhibitor, inhibition; human; PMID 26654943, 10430904)
- verdinexor (inhibitor, inhibition; pEC50 7.6; human; PMID 39005064)